(R)-benzoin:NADP+ oxidoreductase
KEGG reaction R09933

Equation
(R)-Benzoin + NADP+ <=> Benzil + NADPH + H+

Compounds
* NADPH (C00005, C21H30N7O17P3)
* NADP+ (C00006, C21H29N7O17P3)
* H+ (C00080, H)
* Benzil (C20226, C14H10O2)
* (R)-Benzoin (C20228, C14H12O2)

Substrate-product pairs
* NADPH / NADP+ (RC00001)
* Benzil / (R)-Benzoin (RC02730)

Enzymes
* benzil reductase [(R)-benzoin forming] (EC 1.1.1.321)

Cross-references
* RHEA: 25967
